MNXR96399: reaction in the MetaNetX namespace

Reaction: S-adenosyl-L-homocysteine (MNXM1102167) + 19 carbon cyclopropane-ACP (MNXM91847) = S-adenosyl-L-methionine (MNXM1363767) + Cis-octadec-11-enoyl-[acyl-carrier protein] (n-C18:1) (MNXM89950)
Not balanced or not checked.

The same reaction in each source database:
- BiGG C190cSN: S-Adenosyl-L-homocysteine + H+ + 19 carbon cyclopropane-ACP = S-Adenosyl-L-methionine + Cis-octadec-11-enoyl-[acyl-carrier protein] (n-C18:1)
